Relations of Homo sapiens CNGA3 in HumanCyc, through Pathway Commons
Pathway Commons derived these pairs by rule from the database's reactions. Any PMIDs belong to those reactions, and may not test the pair.

CNGA3 controls transport of the chemical Cys-Gln-Asn; ammonium; cadmium(2+); calcium(2+); chromium(3+); cobalt(2+); copper(2+); hydron; iron(2+); iron(3+); lithium(1+); magnesium(2+); manganese(2+); mercury(2+); nickel(2+); potassium(1+); silver(0); sodium(1+); trimethylsulfonium; zinc(2+).